A KEGG ortholog group

Functional classification
- KEGG Orthology (KO) > Brite Hierarchies > Protein families: signaling and cellular processes > Transporters
- Transporters > Other transporters > Aquaporins and small neutral solute transporters > Aquaporins

The ortholog described above: aquaporin rerated protein, other eukaryote
KEGG ortholog K09885
Symbol: AQPF

Genes in model organisms
- Saccharomyces cerevisiae (budding yeast): AQY2, YLL053C, AQY1

Cross-references
- GO: 0015250
- TC: 1.A.8

References
- Bonhivers M et al. Aquaporins in Saccharomyces. Genetic and functional distinctions between laboratory and wild-type strains. J Biol Chem 273:27565-72 (1998) PMID:9765289
